probable permease of ABC transporter (PA1258)

Organism: Pseudomonas aeruginosa PAO1
Location: Cytoplasmic Membrane
General function: transport, hydroxyproline transport
Specific function: transporter activity